Simplified overview of the canonical Wnt signaling pathway
Diabetes-preventive molecular mechanisms of breast versus formula feeding: new insights into the impact of milk on stem cell Wnt signaling. Bodo C. Melnik, et al. Front Nutr. 2025;12(NA). PMC12341479, F1

Simplified overview of the canonical Wnt signaling pathway. (A) In the absence of Wnt ligands, cytoplasmic β-catenin is phosphorylated by the destruction complex (DC), which includes Axin, adenomatosis polyposis coli (APC), glycogen synthase kinase 3 (GSK3) and casein kinase 1 (CK1). Phosphorylation of β-catenin within this complex by CK1 and GSK3 targets it for ubiquitination (Ub) and subsequent proteolytic destruction. Without nuclear β-catenin, TCF7L2 engages with Groucho (TLE3 in β-cells), preventing the transcription of Wnt target genes. (B) When Wnt protein binds, it leads to the heterodimerization of the Frizzled receptor (FZD) with low-density lipoprotein receptor-related protein 5/6 (LRP5/6) followed by conformational changes resulting in the phosphorylation of LRP5/6 intracellular domain recruiting Axin and the DC to the cell membrane thereby inhibiting its activity. Subsequently, stable, non-phosphorylated β-catenin accumulates in the cytoplasm and translocates into the nucleus. The β-catenin/TCF7L2 complex regulates the expression of various Wnt target genes. Dickkopf (DKK) is a specific Wnt inhibitor that antagonizes Wnt signaling through direct interaction with the LRP5/6 receptor. Adapted from Napolitano et al. (92), licensed under CC BY 4.0

Text mining of the figure suggests these Homo sapiens genes: LRP6, LRP5, CAT, APC, TCF7L2
